MNXR198679: reaction in the MetaNetX namespace

Reaction: NADH + all-trans-retinoate + 2 H(+) = retinal + NAD(+) + H2O
Mass and charge balanced.
EC numbers: 1.17.3.2 (xanthine oxidase); 1.2.1.3 (aldehyde dehydrogenase (NAD(+))); 1.2.1.36 (retinal dehydrogenase); 1.2.1.5 (aldehyde dehydrogenase [NAD(P)(+)])

The same reaction in each source database:
- SABIO-RK 2113: NAD+ + H2O + all-trans-Retinal = NADH + H+ + Retinoate
